Relations of Homo sapiens INTS2 in Comparative Toxicogenomics Database, through Pathway Commons
Pathway Commons computed the links between genes from records about chemicals. Many just mean that two genes share a chemical or a treatment in the cited papers.

INTS2 is affected by 2-methylcholine [PMID 21179406]; CGP 52608 [PMID 28238834]; Lactic Acid [PMID 30851411]; Resveratrol [PMID 23557933]; Salinomycin [PMID 19682730]; acrylamide [PMID 28959563, 32763439]; aflatoxin B1 [PMID 20106945, 27153756, 30157460]; all-trans-retinoic acid [PMID 33167477]; benzo[a]pyrene diol epoxide I [PMID 19150397]; bisphenol A [PMID 27571134, 29275510]; carbamazepine [PMID 25979313]; cisplatin [PMID 27594783]; copper(II) sulfate [PMID 19549813]; cyclosporin A [PMID 20106945, 25562108]; doxorubicin [PMID 29803840]; hydrogen peroxide [PMID 20044591, 21179406]; microcystin-LR [PMID 29518473]; nickel sulfate [PMID 22714537]; ozone [PMID 28652203]; valproic acid [PMID 21427059, 23179753].
INTS2 is in a complex with RORA.